Signaling options initiated via wnt5a and the concluded outcome
Wnt3a and wnt5a as Potential Chondrogenic Stimulators for Nucleus Pulposus Cell Induction: A Comprehensive Review. Tibo Nico Emmie Volleman, et al. Neurospine. 2020 Mar;17(1):19-35. PMC7136098, F2

Signaling options initiated via wnt5a and the concluded outcome. Wnt5a can bind to receptor tyrosine kinase-like orphan receptor 2 (ROR2) which leads to the activation of c-Jun N-terminal kinase (JNK). ROR2 is also able to act as a coreceptor with Frizzled. Wnt5a can bind to Frizzled and ROR2 leading to the activation of calcium/calmodulin-dependent kinase II (CamKII) and protein kinase C (PKC). Dishevelled (Dsh) is also able to activate Rac which in turn induces JNK. Moreover, Dsh can interact with DAAM1 to activate Rho which in turn activates ROCK. The last pathway is through activation of adenylate cyclase (AC), which triggers cyclic adenosine monophosphate (cAMP)/protein kinase A (PKA) inhibiting the transcription factor NFATc1. This figure is a hypothetical estimation based on the literature discussed in this paper. Chon, chondrocytes; NPC, nucleus progenitor cell; MSC, mesenchymal stromal cell; PG, proteoglycan.

Text mining of the figure suggests these Homo sapiens genes: WNT5A, ROR2, DAAM1, RHO, NFATC1, MSC
